Cyclic adenosine diphosphate ribose mediated Ca2+signaling
Roles and mechanisms of the CD38/cyclic adenosine diphosphate ribose/Ca2+ signaling pathway. Wenjie Wei, et al. World J Biol Chem. 2014 Feb 26;5(1):58-67. PMC3942542, F1

Cyclic adenosine diphosphate ribose mediated Ca2+signaling. TRPM2: Transient receptor potential cation channel M2; cADPR: Cyclic adenosine diphosphate ribose; NAADP: Nicotinic acid adenine dinucleotide phosphate; NAD: Nicotinamide adenine dinucleotide; ER: Endoplasmic reticulum.

Possible Homo sapiens genes, matched automatically to the figure's text: TRPM2, CD38, STIM1
